XPO1: innate immunity interactions
Curated in InnateDB. Organism: Homo sapiens.

GAPDH physically interacts with XPO1 (physical interaction). anti tag coimmunoprecipitation, epithelial cell, colorectal adenocarcinoma cell line, PMID 14617633
IRF5 interacts with XPO1 (physical association). anti tag coimmunoprecipitation, kidney cell line, PMID 15556946
RNF2 interacts with XPO1 (physical association). coimmunoprecipitation, epithelial cell, prostate gland, PMID 24457600; affinity chromatography technology, PMID 24457600
WAS interacts with XPO1 (physical association). coimmunoprecipitation, epithelial cell, cervical carcinoma cell, PMID 24872192
XPO1 interacts with ELAVL1 (physical association; XPO1 rna). anti bait coimmunoprecipitation, epithelial cell, cervical cancer cell line, PMID 19322201
XPO1 interacts with IRF3 (physical association). pull down, PMID 10805757
XPO1 physically interacts with FOXO4 (physical interaction). anti tag coimmunoprecipitation, kidney cell line, PMID 11313479; pull down, PMID 11313479
XPO1 physically interacts with NFKBIE (physical interaction; NFKBIE dna). affinity chromatography technology, kidney cell line, PMID 11970947